Organism: Homo sapiens
Source: Surfaceome, functional category of intercellular communication
Parent category: transporter

Members (92):
- MFSD14A, MFSD8, SLC15A1, SLC15A2, SLC15A3, SLC15A4, SLC16A1, SLC16A12, SLC16A4, SLC16A5, SLC16A6, SLC16A7, SLC16A8, SLC17A1, SLC17A5, SLC17A6, SLC17A7, SLC17A8, SLC17A9, SLC18A1, SLC18A2, SLC18A3, SLC19A1, SLC19A2, SLC19A3, SLC22A1, SLC22A11, SLC22A12, SLC22A13, SLC22A14, SLC22A15, SLC22A16, SLC22A17, SLC22A2, SLC22A20P, SLC22A23, SLC22A25, SLC22A3, SLC22A4, SLC22A5, SLC22A6, SLC22A7, SLC22A8, SLC22A9, SLC29A1, SLC29A2, SLC29A3, SLC29A4, SLC2A1, SLC2A10
- SLC2A11, SLC2A12, SLC2A13, SLC2A14, SLC2A2, SLC2A3, SLC2A4, SLC2A5, SLC2A6, SLC2A7, SLC2A8, SLC2A9, SLC37A1, SLC37A2, SLC37A3, SLC37A4, SLC43A1, SLC43A2, SLC43A3, SLC45A2, SLC45A4, SLC46A1, SLC46A2, SLC46A3, SLCO1A2, SLCO1B1, SLCO1B3, SLCO1B7, SLCO1C1, SLCO2A1, SLCO2B1, SLCO3A1, SLCO4A1, SLCO4C1, SLCO5A1, SLCO6A1, SPNS2, SPNS3, SV2A, SV2B, SV2C, SVOPL

Category: mfs